Pathway figure: Novel method of transcriptional response analysis to facilitate drug repositioning for cancer therapy
Paper: A novel method of transcriptional response analysis to facilitate drug repositioning for cancer therapy. Guangxu Jin, et al. Cancer Res. ;72(1):33-44. PMC3251651, Fig. 4
Possible Homo sapiens genes, matched automatically to the figure's text: MDM2, ABL1, ABI1, TP53, SIN3A, SUV39H1, DHFR, PCNA

Caption: The right side is for the signal cascade in the cell cycle G1/S checkpoint signaling pathway while the left side is for the P53 signaling pathway. The drug-dose pairs are listed in the middle. The drug-targeted pathway was generated using IPA software (Ingenuity Systems, Inc. Redwood City, CA).
